Hmgcr (MGI:MGI:96159)
GO-CAM causal activity model. Organism: Mus musculus.

Annotated activities:
- Hmgcr has GTPase regulator activity [genetic interaction: PMID 16271875]
- Hmgcr has hydroxymethylglutaryl-CoA reductase (NADPH) activity [direct assay: PMID 9186920]
- Hmgcr acts causally upstream of or within cholesterol biosynthetic process [direct assay: PMID 8647961]
- Hmgcr acts causally upstream of or within regulation of ERK1 and ERK2 cascade [genetic interaction: PMID 16271875]
- Hmgcr acts causally upstream of or within negative regulation of MAP kinase activity [genetic interaction: PMID 12409258]
- Hmgcr acts causally upstream of or within long-term synaptic potentiation [genetic interaction: PMID 16271875]
- Hmgcr acts causally upstream of or within visual learning [genetic interaction: PMID 16271875]
- Hmgcr acts causally upstream of or within embryo development [mutant phenotype: PMID 12920113]
Other statements:
- hydroxymethylglutaryl-CoA reductase (NADPH) activity